Pathway: acetyl-CoA biosynthesis
Organism: Campylobacter jejuni (strain RM1221)

Class: Metabolic intermediate biosynthesis

Sub-pathway: acetyl-CoA from acetate
Step 1 of 2: Acetate kinase, gene ackA (CJE0788), UniProt Q5HV92, EC 2.7.2.1
  acetate + ATP = acetyl phosphate + ADP [RHEA:11352]
  Cofactors: Mg(2+), Mn(2+)
  Location: Cytoplasm
  Evidence for the pathway: by sequence model
